MNXR118066: 4-hydroxybenzaldehyde dehydrogenase

Reaction: NAD(P) + 4-hydroxybenzaldehyde + H2O = NAD(P)H + 4-hydroxybenzoate
Not balanced or not checked.
Compounds:
- NAD(P) (MNXM137; metacycM:NAD-P-OR-NOP), C21H25N7O14P2*, charge -1, SMILES [*]O[C@@H]1[C@H](O)[C@@H](COP(=O)([O-])OP(=O)([O-])OC[C@H]2O[C@@H]([N+]3=CC=CC(C(N)=O)=C3)[C@H](O)[C@@H]2O)O[C@H]1N1C=NC2=C(N)N=CN=C21
- 4-hydroxybenzaldehyde (MNXM577; chebi:17597), C7H6O2, charge 0, SMILES O=CC1=CC=C(O)C=C1
- H2O (WATER; mnx:WATER), H2O, charge 0, SMILES [H]O[H]
- NAD(P)H (MNXM162231; metacycM:NADH-P-OR-NOP), C21H26N7O14P2*, charge -2, SMILES [*]O[C@@H]1[C@H](O)[C@@H](COP(=O)([O-])OP(=O)([O-])OC[C@H]2O[C@@H](N3C=CCC(C(N)=O)=C3)[C@H](O)[C@@H]2O)O[C@H]1N1C=NC2=C1N=CN=C2N
- 4-hydroxybenzoate (MNXM164; chebi:17879), C7H5O3, charge -1, SMILES O=C([O-])C1=CC=C(O)C=C1
EC numbers: 1.2.1.-; 1.2.1.67 (vanillin dehydrogenase)

The same reaction in each source database:
- MetaCyc RXN-13394 (4-hydroxybenzaldehyde dehydrogenase): 4-hydroxybenzaldehyde + NAD(P)+ + H2O => 4-hydroxybenzoate + NAD(P)H + 2 H+
- ModelSEED rxn23643 (4-hydroxybenzaldehyde dehydrogenase; RXN-13394.c): H2O + p-Hydroxybenzaldehyde + NAD-P-OR-NOP = 2 H+ + 4-Hydroxybenzoate + NADH-P-OR-NOP
